DVUA0057 regulon
Desulfomicrobium baculatum DSM 4028, RegPrecise 3

Biological process: Biofilm formation
Regulator family: Fis
Regulator locus tag: Dbac_2195
Regulog: DVUA0057 - Desulfovibrionales
Regulator type: Transcription factor
Size: 5 genes in 4 operons
Method: comparative genomics reconstruction; positions are relative to the first gene's start codon

Regulated operons:
Operon Dbac_2232
  Site: TGTCGGATAATCTTACA at -142 (score 5.3)
  Dbac_2232: protein of unknown function DUF1555
Operon Dbac_2235
  Site: TGTCGGAGAACTTTACA at -139 (score 4.8)
  Dbac_2235: protein of unknown function DUF1555
Operon Dbac_2224
  Site: TGTAAGTTTTTTCGACA at -549 (score 5.1)
  Dbac_2224: PEP-CTERM system TPR-repeat lipoprotein
Operon Dbac_0315-Dbac_0316
  Site: TGTCGGAATGCCCGGCA at -328 (score 4.2)
  Dbac_0315: protein of unknown function DUF81
  Dbac_0316: hypothetical membrane protein
